Automatic matches of the figure's words to Homo sapiens gene names (unchecked): RAD18, POLN, REV1, PCNA

Caption: Proposed working model for TLS in response to UV irradiation in mammalian cells. UV irradiation induced DNA damage blocks replicative polymerase like Polδ. The ssDNA along with stalled replication fork recruits the Rad6-Rad18 complex to monoubiquitinate PCNA-K164, which in turn recruits both Polη and Rev1. A default pathway is for Polη to insert nucleotides opposite the lesion, and for Rev1 to recruit Rev7-Rev3 (Polζ2) to the damage site to form Polζ4 for extension, in which the Polη-Rev1 interaction plays a crucial role. In the absence of Polη, Rev1 can play dual roles in both insertion and Polζ2 recruitment, in which its catalytic activity is required.
Paper: Genetic and physical interactions between Polη and Rev1 in response to UV-induced DNA damage in mammalian cells. Tonghui Bi, et al. Sci Rep. 2021;11:21364. PMC8560953, F7
Pathway figure: Genetic and physical interactions between Polη and Rev1 in response to UV-induced DNA damage in mammalian cells
